dihydroethidium
Mus musculus, Comparative Toxicogenomics Database, MeSH C067883

Interactions in context:
- EPO protein inhibits the reaction [HPH1 gene mutant form results in increased oxidation of dihydroethidium] (PMID 25041251)
- HPH1 gene mutant form results in increased oxidation of dihydroethidium (PMID 25041251)
